Complex: ActRIIA-ActRIB-Smad3-Arip1 complex
Organism: Mus musculus
Source: CORUM 5.0

Subunits:
1. Acvr1b
2. Acvr2a
3. Magi2
4. Smad3